# Pregnenolone succinate (USAN)
KEGG drug D05604

[Properties]
Formula: C25H36O5
Exact mass: 416.2563
Mol weight: 416.55

[Efficacy]
Prohormone

[Comment]
Non-hormonal sterol derivative
Chemical structure group: DG01792

[Cross-references]
CAS: 4598-67-8
PubChem: 47207267
LigandBox: D05604
NIKKAJI: J8.752A
